SmtB regulon
Desulfohalobium retbaense DSM 5692, RegPrecise 3

Biological process: Heavy metal resistance
Regulator family: ArsR
Regulator locus tag: Dret_2262
Regulog: SmtB - Desulfovibrionales
Regulator type: Transcription factor
Regulation mode: repressor
Size: 2 genes in 1 operons
Method: comparative genomics reconstruction; positions are relative to the first gene's start codon

Regulated operons:
- smtB-Dret_2261. Site: TAATTGAACAATTGATCAAGCG at -47 (score 5.7). Genes: smtB (Dret_2262): Transcriptional regulator, ArsR family; Dret_2261: heavy metal translocating P-type ATPase.
